Organism: Homo sapiens

Regulation collected from pathway and interaction resources:
ESR1 (Estrogen receptor) regulates transcription of [this gene product] [HTRIdb; PMID 18414489]
FOXP3 (Forkhead box protein P3) regulates transcription of [this gene product] [HTRIdb; PMID 20554955]

Intercellular roles and location: intracellular, transmembrane

Target: DPY19L2P2
Identifier: Q6ZN68
Protein name: Putative C-mannosyltransferase DPY19L2P2